Type: protein
Organism: Homo sapiens

Targets:
1. [this protein] destabilizes LDB1 by polyubiquitination. PMID 11882901
2. [this protein] destabilizes LDB2 by polyubiquitination. PMID 11882901
3. [this protein] destabilizes MYC by ubiquitination. PMID 27684546
4. [this protein] destabilizes ZFP42 by ubiquitination. PMID 22596162

Regulator: RLIM
Identifier: Q9NVW2
Protein name: E3 ubiquitin-protein ligase RLIM